imidacloprid
Aedes aegypti, Comparative Toxicogenomics Database, MeSH C082359

Interactions in context:
- GSTD1 protein affects the susceptibility to imidacloprid (PMID 24593293)
- GSTD4 protein affects the susceptibility to imidacloprid (PMID 24593293)
